Reaction: O2 + 1,2-Diaminobenzene <-> 2 H2O + Oxidized donor (SABIO-RK)

Bacillus licheniformis: laccase (EC 1.10.3.2).
  O2 + 1,2-Diaminobenzene => H2O + Oxidized donor; cofactor Cu2+